Organism: Escherichia coli K-12 MG1655
Source: RegulonDB 14.5
Location: 4612411-4614260, forward strand
Promoter sequences: the transcription start is the capital letter

Genes in order:
1. yjjU (b4377): putative patatin-like phospholipase YjjU
2. yjjV (b4378): putative metal-dependent hydrolase YjjV

Transcription units:
- yjjU, yjjV. Weak evidence.

Operon: yjjUV
